# KCNK9
Organism: Homo sapiens
Protein name: Potassium channel subfamily K member 9

Ligands in cell-cell communication lists:
Anandamide: listed by MetaLinksDB; metabolite inhibition